Kinetic measurements of one enzymatic reaction
Homo sapiens: inositol-1,3,4-trisphosphate 5/6-kinase (EC 2.7.1.159), ITPK1 (Q13572). Source: Multitasking in signal transduction by a promiscuous human Ins(3,4,5,6)P(4) 1-kinase/Ins(1,3,4)P(3) 5/6-kinase (PMID 11042108).
  - forward direction; rate law Michaelis-Menten; recombinant; pH 7.2, 37 °C; Vmax 5.333e-06 ± 6.333e-07 mol s^-1 g^-1, Km(1D-myo-Inositol 1,3,4-trisphosphate) 3e-07 ± 7e-08 M, concentration(ATP) 0.005 M
Rattus norvegicus: inositol-trisphosphate 3-kinase (EC 2.7.1.127), Itpka (P17105), Itpkc (Q80ZG2), Itpkb (P42335). Source: Regulation of D-myo-inositol 1,4,5-trisphosphate 3-kinase by cAMP-dependent protein kinase and protein kinase C (PMID 2162347).
  - forward direction; tissue brain; rate law Michaelis-Menten; pH 7.5, 37 °C; concentration(1D-myo-Inositol 1,3,4-trisphosphate) 2.5e-07 to 1.5e-06 M, Km(1D-myo-Inositol 1,3,4-trisphosphate) 1.3e-06 M
Rattus norvegicus: inositol-trisphosphate 3-kinase (EC 2.7.1.127), Itpkb (P42335), Itpka (P17105), Itpkc (Q80ZG2). Source: Regulation of D-myo-inositol 1,4,5-trisphosphate 3-kinase by cAMP-dependent protein kinase and protein kinase C (PMID 2162347).
  - forward direction; tissue brain; rate law Michaelis-Menten; pH 7.5, 37 °C; Km(1D-myo-Inositol 1,3,4-trisphosphate) 1.7e-06 M, concentration(1D-myo-Inositol 1,3,4-trisphosphate) 5e-07 to 4.24e-06 M
Rattus norvegicus: inositol-trisphosphate 3-kinase (EC 2.7.1.127), Itpkc (Q80ZG2), Itpkb (P42335), Itpka (P17105). Source: Regulation of D-myo-inositol 1,4,5-trisphosphate 3-kinase by cAMP-dependent protein kinase and protein kinase C (PMID 2162347).
  - forward direction; tissue brain; rate law Michaelis-Menten; pH 7.5, 37 °C; concentration(1D-myo-Inositol 1,3,4-trisphosphate) 5e-07 to 4.25e-06 M, Km(1D-myo-Inositol 1,3,4-trisphosphate) 1.3e-06 M

Reaction: ATP + 1D-myo-Inositol 1,3,4-trisphosphate <-> ADP + 1D-myo-Inositol 1,3,4,6-tetrakisphosphate (SABIO-RK)